Pathway figure: Pathway of prostanoid synthesis and their respective receptors
Paper: Prostaglandin E2 Receptor 4 (EP4) as a Therapeutic Target to Impede Breast Cancer-Associated Angiogenesis and Lymphangiogenesis. Guillermo Antonio De Paz Linares, et al. Cancers (Basel). 2021 Mar;13(5):942. PMC7956318, F4

Caption: Pathway of prostanoid synthesis and their respective receptors. Phospholipase A2 (PLA2) facilitates arachidonic acid production by acting on membrane phospholipids. Arachidonic acid is converted to many different prostanoids (PGE2, Thromboxane A2, PGI2, PGF2α and PGD2) via the COX-1 and COX-2 enzymes. These prostaglandins then mediate their functions through respective receptors. Figure adapted from Majumder et al., (2018) [].
